Candidate Homo sapiens genes, from OCR of the figure and alias matching: SHH, SMO, BDNF, NGF, BAX, IL1B
Candidate Mus musculus genes, from OCR of the figure and alias matching: Shh, Smo, Bdnf, Ngf, Bax

Caption: Multiple potential neuroprotective mechanisms in Shh signaling pathway. In the presence of Shh, inactivated Ptch relieves its suppression on Smo to activate several downstream pathways. The neuroprotective mechanisms of Shh may involve enhancement of neurogenesis, gliogenesis, autophagy, mitochondrial function, BBB function, anti-oxidation, anti-inflammation, and anti-apoptosis. Black solid or dashed arrows indicate promotion or increasing; red lines with an “T” and/or “X” indicate inhibition, suppression, or decreasing; blue arrows indicate translation.
Paper: Emerging Roles of Sonic Hedgehog in Adult Neurological Diseases: Neurogenesis and Beyond. Shang-Der Chen, et al. Int J Mol Sci. 2018 Aug;19(8):2423. PMC6121355, F2
Pathway figure: Multiple potential neuroprotective mechanisms in Shh signaling pathway
